Organism: Homo sapiens
Source: CellChatDB, pathway

Members (9):
- DCC, DSCAM, NTN1, NTN4, NTRK2, UNC5A, UNC5B, UNC5C, UNC5D

Category: Netrin